References for The Stimulator of Interferon Genes Protein (STING) Family (TC 1.A.140)
============================================================

Ishikawa, H. and G.N. Barber. (2008). STING is an endoplasmic reticulum adaptor that facilitates innate immune signalling. Nature 455: 674-678.
Le Naour, J., L. Zitvogel, L. Galluzzi, E. Vacchelli, and G. Kroemer. (2020). Trial watch: STING agonists in cancer therapy. Oncoimmunology 9: 1777624.
Li, X., Y. Zhu, X. Zhang, X. An, M. Weng, J. Shi, S. Wang, C. Liu, S. Luo, and T. Zheng. (2022). An alternatively spliced STING isoform localizes in the cytoplasmic membrane and directly senses extracellular cGAMP. J Clin Invest 132:.
Liu, B. (2024). Protons are the new first responders. Science 383: 713-714.
Liu, B., R.J. Carlson, I.S. Pires, M. Gentili, E. Feng, Q. Hellier, M.A. Schwartz, P.C. Blainey, D.J. Irvine, and N. Hacohen. (2023). Human STING is a proton channel. Science 381: 508-514.
Liu, S., B. Yang, Y. Hou, K. Cui, X. Yang, X. Li, L. Chen, S. Liu, Z. Zhang, Y. Jia, Y. Xie, Y. Xue, X. Li, B. Yan, C. Wu, W. Deng, J. Qi, D. Lu, G.F. Gao, P. Wang, and G. Shang. (2023). The mechanism of STING autoinhibition and activation. Mol. Cell 83: 1502-1518.e10.
Liu, Y., P. Xu, S. Rivara, C. Liu, J. Ricci, X. Ren, J.H. Hurley, and A. Ablasser. (2022). Clathrin-associated AP-1 controls termination of STING signalling. Nature 610: 761-767.
Matsumoto, K., S. Ni, H. Arai, T. Toyama, Y. Saito, T. Suzuki, N. Dohmae, K. Mukai, and T. Taguchi. (2023). A non-nucleotide agonist that binds covalently to cysteine residues of STING. Cell Struct Funct 48: 59-70.
Shang, G., C. Zhang, Z.J. Chen, X.C. Bai, and X. Zhang. (2019). Cryo-EM structures of STING reveal its mechanism of activation by cyclic GMP-AMP. Nature 567: 389-393.
Taguchi, T. (2023). Membrane traffic governs the STING inflammatory signalling. J Biochem. [Epub: Ahead of Print]
Wan, X., J. Tian, P. Hao, K. Zhou, J. Zhang, Y. Zhou, C. Ge, and X. Song. (2022). cGAS-STING Pathway Performance in the Vulnerable Atherosclerotic Plaque. Aging Dis 13: 1606-1614.
Wu, J., S. Cheng, G. Lee, E. Agborbesong, X. Li, X. Zhou, and X. Li. (2024). STING Promotes the Progression of ADPKD by Regulating Mitochondrial Function, Inflammation, Fibrosis, and Apoptosis. Biomolecules 14:.
Xun, J., Z. Zhang, B. Lv, D. Lu, H. Yang, G. Shang, and J.X. Tan. (2024). A conserved ion channel function of STING mediates noncanonical autophagy and cell death. EMBO Rep. [Epub: Ahead of Print]
Zhang, Z., H. Zhou, X. Ouyang, Y. Dong, A. Sarapultsev, S. Luo, and D. Hu. (2022). Multifaceted functions of STING in human health and disease: from molecular mechanism to targeted strategy. Signal Transduct Target Ther 7: 394.